# 4-Octylphenol
KEGG compound C14132
Also called: 4-n-Octylphenol; p-Octylphenol

## Properties
* Formula: C14H22O
* Exact mass: 206.1671
* Mol weight: 206.3239

## Classification
* Lipids > PK  Polyketides > PK15 Phenolic lipids > PK1501 Alkyl phenols and derivatives
* Endocrine disrupting compounds > Plasticizers and plastics > Alkylphenols

## Cross-references
* CAS: 1806-26-4
* PubChem: 7846946
* ChEBI: 34432
* NIKKAJI: J127.127J
